The mechanism by which ASIC1a attenuates the activation of autophagy via elevated intracellular calcium levels and the CaMKKB/AMPK/mTOR signaling pathway
Inhibition of acid-sensing ion channel 1a attenuates acid-induced activation of autophagy via a calcium signaling pathway in articular chondrocytes. Wen-Fan Gao, et al. Int J Mol Med. 2019 Apr;43(4):1778-1788. PMC6414154, F7

Schematic of the mechanism by which ASIC1a attenuates the activation of autophagy via elevated intracellular calcium levels and the CaMKKβ/AMPK/mTOR signaling pathway. RA, rheumatoid arthritis; siRNA, small interfering RNA; ASIC1a, acid-sensing ion channel 1a; CaMKKβ, Ca2+/calmodulin-dependent protein kinase kinase β; AMPK, 5′-monophosphate-activated protein kinase; mTOR, mammalian target of rapamycin; LC3II, microtubule-associated protein 1 light chain 3 II; ULK1, uncoordinated-51 like kinase 1.

Automatic matches of the figure's words to Homo sapiens gene names (unchecked): CAMKK2, PRKAA1, PRKAA2, PRKAB1, PRKAB2, PRKAG1, PRKAG2, PRKAG3, MTOR, BECN1, ULK1
